EC 3.2.1.35: hyaluronoglucosaminidase (BRENDA) (part 5 of 10)
Reaction: hyaluronic acid hexasaccharide + H2O = hyaluronic acid disaccharide + hyaluronic acid tetrasaccharide

IC50 (continued):
- 0.0552 mM for (3beta,16alpha,21beta,22alpha)-16,28-bis(acetyloxy)-22-hydroxy-21-[(2Z)-2-methylbut-2-enoyl]olean-12-en-3-yl beta-D-glucopyranosyl-(1->2)-[beta-D-xylopyranosyl-(1->2)-alpha-L-arabinopyranosyl-(1->3)]-beta-D-glucopyranosiduronic acid (in 0.1 M acetate buffer (pH 4.0), at 37°C); Bos taurus [Myose 2012]
- 0.0556 mM for (3beta,16alpha,21beta,22alpha)-16,22-bis(acetyloxy)-28-hydroxy-21-[(3Z)-3-methyl-2-oxopent-3-en-1-yl]-23-oxoolean-12-en-3-yl beta-D-glucopyranosyl-(1->2)-[beta-D-xylopyranosyl-(1->2)-alpha-L-arabinopyranosyl-(1->3)]-beta-D-glucopyranosiduronic acid (in 0.1 M acetate buffer (pH 4.0), at 37°C); Bos taurus [Myose 2012]
- 0.057 mM for 2-[(2R)-3,4-dihydroxy-5-oxo-2,5-dihydrofuran-2-yl]-2-hydroxyethyl hexadecaneperoxoate (at pH 5.0); Bos taurus [Spickenreither 2006]
- 0.057 mM for curcumin (IC50 is 0.057 mM); Naja naja [Girish 2005a]
- 0.07 mM for Tannic acid (IC50 is 0.070 mM); Naja naja [Girish 2005a]
- 0.071 mM for 2-[(2R)-3,4-dihydroxy-5-oxo-2,5-dihydrofuran-2-yl]-2-hydroxyethyl tetradecaneperoxoate (at pH 5.0); Bos taurus [Spickenreither 2006]
- 0.076 mM for L-ascorbic acid dodecanoate (at pH 3.5); Homo sapiens [Hofinger 2007]
- 0.078 mM for N-(4,6-dimethylpyridin-2-yl)-[5-bromo-1-(4-methyl)indole-3-yl]carboxamide (pH: 7.0); Bos taurus [Kaessler 2008]
- 0.0801 mM for clinopodic acid C (in 0.1 M acetate buffer, at 37°C); Bos taurus [Murata 2010]
- 0.082 mM for (2R,3S)-2-(3,4-dihydroxybenzyl)-2-hydroxy-3-[[(2E)-3-(3-hydroxy-4-methoxyphenyl)prop-2-enoyl]oxy]butanedioic acid (in 0.1 mM acetate buffer (pH 3.5), at 37°C); Bos taurus [Iwanaga 2010]
- 0.0828 mM for clinopodic acid E (in 0.1 M acetate buffer, at 37°C); Bos taurus [Murata 2010]
- 0.086 mM for indomethacin (IC50 is 0.086 mM); Naja naja [Girish 2005a]
- 0.092 mM for (2R,3S)-2-hydroxy-2-(4-hydroxybenzyl)-3-[[(2E)-3-(3-hydroxy-4-methoxyphenyl)prop-2-enoyl]oxy]butanedioic acid (in 0.1 mM acetate buffer (pH 3.5), at 37°C); Bos taurus [Iwanaga 2010]
- 0.096 mM for 2-[(2R)-3,4-dihydroxy-5-oxo-2,5-dihydrofuran-2-yl]-2-hydroxyethyl tridecaneperoxoate (at pH 5.0); Bos taurus [Spickenreither 2006]
- 0.105 mM for 2-[(2R)-3,4-dihydroxy-5-oxo-2,5-dihydrofuran-2-yl]-2-hydroxyethyl 11-phenoxyundecaneperoxoate (at pH 5.0); Bos taurus [Spickenreither 2006]
- 0.106 mM for octyl gallate (in 0.1 M sodium acetate buffer, pH 4.0, at 37°C); Bos taurus [Barla 2009]
- 0.112 mM for (2R,3S)-2-(3,4-dihydroxybenzyl)-2-hydroxy-3-[[(2E)-3-(4-hydroxy-3-methoxyphenyl)prop-2-enoyl]oxy]butanedioic acid (in 0.1 mM acetate buffer (pH 3.5), at 37°C); Bos taurus [Iwanaga 2010]
- 0.112 mM for heptyl gallate (in 0.1 M sodium acetate buffer, pH 4.0, at 37°C); Bos taurus [Barla 2009]
- 0.113 mM for octyl 3,5-dihydroxybenzoate (in 0.1 M sodium acetate buffer, pH 4.0, at 37°C); Bos taurus [Barla 2009]
- 0.12 mM for (2R,3S)-2-hydroxy-2-(4-hydroxybenzyl)-3-[[(2E)-3-(4-hydroxy-3-methoxyphenyl)prop-2-enoyl]oxy]butanedioic acid (in 0.1 mM acetate buffer (pH 3.5), at 37°C); Bos taurus [Iwanaga 2010]
- 0.134 mM for lycopic acid A (in 0.1 M acetate buffer, at 37°C); Bos taurus [Murata 2010]
- 0.138 mM for (2R,3S)-3-[[(2E)-3-(3,4-dimethoxyphenyl)prop-2-enoyl]oxy]-2-hydroxy-2-(4-hydroxybenzyl)butanedioic acid (in 0.1 mM acetate buffer (pH 3.5), at 37°C); Bos taurus [Iwanaga 2010]
- 0.141 mM for lycopic acid B (in 0.1 M acetate buffer, at 37°C); Bos taurus [Murata 2010]
- 0.143 mM for cimicifugic acid I (in 0.1 mM acetate buffer (pH 3.5), at 37°C); Bos taurus [Iwanaga 2010]
- 0.143 mM for L-ascorbic acid undecanoate (at pH 3.5); Homo sapiens [Hofinger 2007]
- 0.144 mM for fukinolic acid (in 0.1 mM acetate buffer (pH 3.5), at 37°C); Bos taurus [Iwanaga 2010]
- 0.153 mM for (2R,3S)-3-[[(2E)-3-(3,4-dihydroxyphenyl)prop-2-enoyl]oxy]-2-hydroxy-2-(4-hydroxybenzyl)butanedioic acid (in 0.1 mM acetate buffer (pH 3.5), at 37°C); Bos taurus [Iwanaga 2010]
- 0.167 mM for nonyl gallate (in 0.1 M sodium acetate buffer, pH 4.0, at 37°C); Bos taurus [Barla 2009]
- 0.18 mM for aristolochic acid (pH and temperature not specified in the publication); Deinagkistrodon acutus [Liu 2015]
- 0.188 mM for 2-[(2R)-3,4-dihydroxy-5-oxo-2,5-dihydrofuran-2-yl]-2-hydroxyethyl [[1-(2-phenylethenylidene)but-2-yn-1-yl]oxy]ethaneperoxoate (at pH 5.0); Bos taurus [Spickenreither 2006]
- 0.193 mM for cimicifugic acid J (in 0.1 mM acetate buffer (pH 3.5), at 37°C); Bos taurus [Iwanaga 2010]
- 0.208 mM for 2-[(2R)-3,4-dihydroxy-5-oxo-2,5-dihydrofuran-2-yl]-2-hydroxyethyl dodecaneperoxoate (at pH 5.0); Bos taurus [Spickenreither 2006]
- 0.21 mM for 2-[(2R)-3,4-dihydroxy-5-oxo-2,5-dihydrofuran-2-yl]-2-hydroxyethyl ([1-[2-(benzyloxy)ethenylidene]but-2-yn-1-yl]oxy)ethaneperoxoate (at pH 5.0); Bos taurus [Spickenreither 2006]
- 0.22 mM for lansiumamide B (pH and temperature not specified in the publication); Deinagkistrodon acutus [Liu 2015]
- 0.2401 mM for rosmarinic acid (in 0.1 M acetate buffer (pH 4.0), at 37°C); Bos taurus [Myose 2012]
- 0.241 mM for schizotenuin A (in 0.1 M acetate buffer, at 37°C); Bos taurus [Murata 2010]
- 0.251 mM for (2R,3S)-2-(3,4-dihydroxybenzyl)-2-hydroxy-3-[[(2E)-3-(4-hydroxyphenyl)prop-2-enoyl]oxy]butanedioic acid (in 0.1 mM acetate buffer (pH 3.5), at 37°C); Bos taurus [Iwanaga 2010]
- 0.253 mM for hexyl gallate (in 0.1 M sodium acetate buffer, pH 4.0, at 37°C); Bos taurus [Barla 2009]
- 0.29 mM for aristolochic acid (pH and temperature not specified in the publication); Naja atra [Liu 2015]
- 0.309 mM for rosmarinic acid (in 0.1 M acetate buffer, at 37°C); Bos taurus [Murata 2010]
- 0.378 mM for L-ascorbic acid decanoate (at pH 3.5); Homo sapiens [Hofinger 2007]
- 0.43 mM for shomaside B (in 0.1 mM acetate buffer (pH 3.5), at 37°C); Bos taurus [Iwanaga 2010]
- 0.45 mM for disodium cromoglycate (in 0.1 M sodium acetate buffer, pH 4.0, at 37°C); Bos taurus [Barla 2009]
- 0.525 mM for cimicifugic acid H (in 0.1 mM acetate buffer (pH 3.5), at 37°C); Bos taurus [Iwanaga 2010]
- 0.543 mM for 2-[(2R)-3,4-dihydroxy-5-oxo-2,5-dihydrofuran-2-yl]-2-hydroxyethyl [[2-(2-phenylethenylidene)pent-3-yn-1-yl]oxy]ethaneperoxoate (at pH 5.0); Bos taurus [Spickenreither 2006]
- 0.545 mM for rosmarinic acid (in 0.1 mM acetate buffer (pH 3.5), at 37°C); Bos taurus [Iwanaga 2010]
- 0.56 mM for myricetin 3-O-beta-D-glucopyranoside (pH and temperature not specified in the publication); Naja atra [Liu 2015]
- 0.573 mM for shomaside A (in 0.1 mM acetate buffer (pH 3.5), at 37°C); Bos taurus [Iwanaga 2010]
- 0.58 mM for 2-[(2R)-3,4-dihydroxy-5-oxo-2,5-dihydrofuran-2-yl]-2-hydroxyethyl undecaneperoxoate (at pH 5.0); Bos taurus [Spickenreither 2006]
- 0.58 mM for decyl gallate (in 0.1 M sodium acetate buffer, pH 4.0, at 37°C); Bos taurus [Barla 2009]
- 0.658 mM for shomaside D (IC50 above 0.658 mM, in 0.1 mM acetate buffer (pH 3.5), at 37°C); Bos taurus [Iwanaga 2010]
- 0.663 mM for shomaside C (in 0.1 mM acetate buffer (pH 3.5), at 37°C); Bos taurus [Iwanaga 2010]
- 0.79 mM for shomaside E (IC50 above 0.79 mM, in 0.1 mM acetate buffer (pH 3.5), at 37°C); Bos taurus [Iwanaga 2010]
- 0.902 mM for octyl 3,4-dihydroxybenzoate (in 0.1 M sodium acetate buffer, pH 4.0, at 37°C); Bos taurus [Barla 2009]
- 1.38 mM for 2-[(2R)-3,4-dihydroxy-5-oxo-2,5-dihydrofuran-2-yl]-2-hydroxyethyl decaneperoxoate (at pH 5.0); Bos taurus [Spickenreither 2006]
- 2.006 mM for 2-[(2R)-3,4-dihydroxy-5-oxo-2,5-dihydrofuran-2-yl]-2-hydroxyethyl 3-(2-phenylethenylidene)hex-4-yneperoxoate (at pH 5.0); Bos taurus [Spickenreither 2006]
- 3.3 mM for lepidepyrone (at 37°C); Bos taurus [Hosoe 2007]
- 4 mM for N-acetyl-L-cysteine (in 0.2 M sodium acetate buffer pH 5.5 containing 0.15 M NaCl at 37°C); Bos taurus [Sunitha 2013]

KM:
- Km (hyaluronan) (microgram/ml): 4.91, Vmax (hyaluronan): 2.02 U/min; Potamotrygon motoro [Magalhaes 2008]
- Km strongly decreases with increasing HA chain sizes; Bos taurus [Deschrevel 2008b]
- kinetics; Homo sapiens, Bos taurus, Oryctolagus cuniculus [Takahashi 2003]
- 0.00091 mM for hyaluronic acid (in 5 mM ammonium acetate, at 37°C and pH 5.0); Bos taurus [Asteriou 2006]
- 0.038 mM for hyaluronan (Hyal1 wild-type); Homo sapiens [Zhang 2009]
- 0.0381 mM for hyaluronan (wild-type, Vmax: 12.5 micromol/min/mg); Homo sapiens [Zhang 2009]
- 0.048 mM for hyaluronan (pH 5.0, 37°C); Palamneus gravimanus [Morey 2006]
- 0.103 mM for hyaluronan (Hyal1 mutant N216A); Homo sapiens [Zhang 2009]
- 0.103 mM for hyaluronan (mutant N216A, Vmax: 10 micromol/min/mg); Homo sapiens [Zhang 2009]
- 0.11 mM for hyaluronan (Hyal1 mutant S245A); Homo sapiens [Zhang 2009]
- 0.11 mM for hyaluronan (mutant S245A, Vmax: 10.7 micromol/min/mg); Homo sapiens [Zhang 2009]
- 0.12 mM for chondroitin (apparent KM, substrate calculated as disaccharide); Caenorhabditis elegans [Kaneiwa 2008]
- 0.181 mM for hyaluronan (Hyal1 mutant D129N); Homo sapiens [Zhang 2009]
- 0.181 mM for hyaluronan (mutant D129N, Vmax: 1.9 micromol/min/mg); Homo sapiens [Zhang 2009]
- 0.367 mM for hyaluronan (Hyal1 mutant Y202F); Homo sapiens [Zhang 2009]
- 0.367 mM for hyaluronan (mutant Y202F, Vmax: 6.7 micromol/min/mg); Homo sapiens [Zhang 2009]
- 0.48 mM for chondroitin sulfate (apparent KM, substrate calculated as disaccharide); Caenorhabditis elegans [Kaneiwa 2008]
- 0.5 mM for chondroitin sulfate D (at pH 4.5 and 37°C); Mus musculus [Kaneiwa 2012]
- 0.66 mM for chondroitin sulfate A (at pH 4.5 and 37°C); Mus musculus [Kaneiwa 2012]
- 2.16 mM for chondroitin sulfate C (at pH 4.5 and 37°C); Mus musculus [Kaneiwa 2012]
- 49.3 mM for hyaluronic acid from Streptococcus pyogenes (35 kDa) (apparent KM, substrate calculated as disaccharide); Caenorhabditis elegans [Kaneiwa 2008]
- for hyaluronan (kinetic measurement on hyaluronan substrates with sizes ranging from 90 to 752 kDa. Km-values: 0.87-0.91 mg/ml. A simple and sensitive method is developed for kinetic measurement of recombinant human hyaluronidase PH20 (rHuPH20) on hyaluronan substrates with sizes ranging from 90 to 752 kDa. The method is based on 2-aminobenzamide labeling of hydrolyzed hyaluronan products combined with separation by size exclusion-ultra performance liquid chromatography coupled with fluorescence detection); Homo sapiens [Fang 2015]
- for hyaluronic acid (Km: 0.00848 mg/ml, at 37°C, pH 8.0); Bungarus caeruleus [Bhavya 2016]
- for hyaluronoic acid (0.48 mg/ml); Nephrops norvegicus [Krishnapillai 1999]
- for hyaluronoic acid (0.71 mg/ml); Synanceia horrida [Poh 1992]
- for hyaluronoic acid (value in mg/ml); Nephrops norvegicus, Synanceia horrida [Krishnapillai 1999, Poh 1992]

kcat:
- for hyaluronan (kinetic measurement on hyaluronan substrates with sizes ranging from 90 to 752 kDa. kcat: 40.5-42.4/s. A simple and sensitive method is developed for kinetic measurement of recombinant human hyaluronidase PH20 (rHuPH20) on hyaluronan substrates with sizes ranging from 90 to 752 kDa. The method is based on 2-aminobenzamide labeling of hydrolyzed hyaluronan products combined with separation by size exclusion-ultra performance liquid chromatography coupled with fluorescence detection); Homo sapiens [Fang 2015]

Specific activity:
- activity in serum samples, development of a highly sensitive fluorometric assay method using a chromogenic reaction with the N-acetylglucosamine residues at the reducing ends produced by the enzymic cleavage, mechanism, overview; Homo sapiens, Oryctolagus cuniculus [Takahashi 2003]
- activity in snake venom; Bothrops asper, Protobothrops flavoviridis, Crotalus atrox, Daboia russelii, Protobothrops mucrosquamatus, Gloydius blomhoffii, Naja naja, Echis carinatus, Naja melanoleuca, Naja kaouthia, Naja sputatrix, Vipera elegans, Echis pyramidum leakeyi, Echis carinatus sochureki, Protobothrops elegans [Girish 2002]
- activity measured as turbidicity reducing units; Homo sapiens, Mus musculus, Chersonesometrus fulvipes [Toida 1999, Schwartz 1996, Thaler 1995, Afify 1993, Ramanaiah 1990]
- activity measured in national formulary units; Synanceia horrida [Poh 1992]
- commercial preparation; Bos taurus [Stern 2006]
- development of a flow injection assay method using commercial bovine enzyme and fluorometric detection, comparison of fluorogenic reagents, enzyme activity in human urine samples; Homo sapiens [Toida 1999]
- development of a highly sensitive fluorometric assay method using a chromogenic reaction with the N-acetylglucosamine residues at the reducing ends produced by the enzymic cleavage, mechanism, overview; Bos taurus [Takahashi 2003]
- enzyme activity in different serum samples; Mus musculus [Maingonnat 2003]
- enzyme shows low enzymatic activity. Hyaluronan is the preferred substrate; Ctenocephalides felis [Volfova 2008]
- enzyme shows pronounced enzymatic activity; Culex quinquefasciatus [Volfova 2008]
- isozyme NNH2; Naja naja [Girish 2005a]
- method for Reissig colorimetric assay, kinetic analysis; Bos taurus [Asteriou 2001]
- purified isozymes NNH1 and NNH2; Naja naja [Girish 2004]
- 0.0000245 µmol/min/mg (recombinant enzyme from crude extract, in 100 mM sodium phosphate, pH 5.0, at 37°C); Apis mellifera [Reitinger 2008]
- 0.000239 µmol/min/mg (recombiannt enzyme after 9.6fold purification, in 100 mM sodium phosphate, pH 5.0, at 37°C); Apis mellifera [Reitinger 2008]
- 0.00184 µmol/min/mg (venom gland extract, at 37°C); Hippasa partita [Nagaraju 2007]
- 0.03767 µmol/min/mg (after 20.4fold purification, at 37°C); Hippasa partita [Nagaraju 2007]
- 0.08 µmol/min/mg (pH 3.5, 37°C); Homo sapiens [Jung 2010]
- 0.49 µmol/min/mg (culture supernatant); Apis mellifera, synthetic construct [Reitinger 2008]
- 0.85 µmol/min/mg (crude enzyme, at pH 3.8 and 27°C); Bos grunniens [Li 2014]
- 1.5 µmol/min/mg (pH 7.1, 37°C); Homo sapiens [Jung 2010]
- 1.55 µmol/min/mg (pH 7.1, 37°C); Homo sapiens [Jung 2010]
- 2.4 µmol/min/mg (pH 3.5, 37°C); Homo sapiens [Jung 2010]
- 20.4 µmol/min/mg (after 24fold purification, at pH 3.8 and 27°C); Bos grunniens [Li 2014]
- 22.6 µmol/min/mg (pH 3.5, 37°C); Homo sapiens [Jung 2010]
- 4.77 µmol/min/mg (ion exchange); Apis mellifera, synthetic construct [Reitinger 2008]
- 61.15 µmol/min/mg (pH 3.5, 37°C); Homo sapiens [Jung 2010]
- 6412 µmol/min/mg (turbidity reduction units/min/mg, purified enzyme); Palamneus gravimanus [Morey 2006]
- 7.47 µmol/min/mg; Ovis aries aries [Morton 1973]

Function:
- malfunction (HYAL5-deficient epididymal sperm is functionally normal, the loss of SPAM1 results in a remarkably increased accumulation of sperm on the surface or outer edge of the cumulus); Mus musculus [Kimura 2009]
- malfunction (enzyme deficiency reduces survival in macrophages compared to the wild type and stimulates a significantly higher release of proinflammatory cytokines, such as interleukin (IL)-1beta, IL-6, and tumor necrosis factor alpha than the wild type in macrophages as well as in mice); Streptococcus agalactiae [Wang 2014]
- malfunction (patients with inflammatory bowel disease have lower platelet HYAL2 levels and activity than healthy controls); Homo sapiens [Albeiroti 2015]
- physiological function (Hyal2, through direct interactions with CD44 and possibly some pericellular hyaluronidase activity requiring acidic foci, suppresses the formation or the stability of the glycocalyx, modulates ezrin-radixin-moesin-related cytoskeletal interactions, and diminishes cell motility); Rattus norvegicus [Duterme 2009]
- physiological function (SPAM1 is involved in sperm penetration through the cumulus matrix); Mus musculus [Kimura 2009]
- physiological function (although fully fertile, Hyal3 null sperm shows delayed cumulus penetration and reduced acrosomal exocytosis. Spam1 null mutants lacking sperm adhesion molecule 1 have significantly diminished Hyal3 activity); Mus musculus [Reese 2010]
- physiological function (generation of a deletion mutant in the Caenorhabditis elegans orthologue of mammalian hyaluronidase, Hya-1. Mutant animals are viable and grossly normal, but exhibit defects in vulval morphogenesis and egg-laying and show increased staining with alcian blue, consistent with an accumulation of glycosaminoglycan. A hya-1::GFP reporter is expressed in a restricted pattern in somatic tissues of the animal with strongest expression in the intestine, the PLM sensory neurons and the vulva. Total protein extracts from wild-type animals exhibit chondroitin-degrading but not hyaluronan-degrading activity. Chondroitinase activities are observed at both neutral and acidic pH conditions while both neutral and acidic activities are absent in extracts from Hya-1 mutant strains); Caenorhabditis elegans [Chatel 2010]
- physiological function (human platelets degrade the proinflammatory matrix hyaluronan through the activity of HYAL2 and platelet activation causes the immediate translocation of HYAL2 from a distinct population of alpha-granules to platelet surfaces where it exerts its catalytic activity); Homo sapiens [Albeiroti 2015]
- physiological function (hyaluronidase has a strong influence on the intracellular survival of Streptococcus agalactiae and proinflammatory cytokine expression, suggesting that it plays a key role in pathogenicity); Streptococcus agalactiae [Wang 2014]
- physiological function (the Synanceia verrucosa hyaluronidase enhances the capillary permeability-increasing activity of the Synanceia verrucosa toxin, neoverrucotoxin); Synanceia verrucosa [Madokoro 2011]
- physiological function (the enzyme play a special role in the testes of adult mice being involved in the maturation of sperm or during fertilization); Mus musculus [Kaneiwa 2012]
- physiological function (the enzyme potentiates the hemorrhagic and hemolytic activity of whole venom, but decreases subplantar edema caused by an L-amino acid oxidase); Bothrops atrox [Vivas-Ruiz 2019]

Expression:
- down-regulated (basic fibroblast growth factor decreases hyaluronidase-2 expression in HT-1080 cells); Homo sapiens [Berdiaki 2009]
- down-regulated (the median of isoform HYAL1 mRNA level is 69% lower in grade 3 serous ovarian cancers compared to normal ovaries); Homo sapiens [Nykopp 2009]
- up-regulated (estrogen receptor(-) breast cancer cells secrete significantly more hyaluronidase than estrogen receptor(+) breast cancer cells); Homo sapiens [Wang 2009]
- up-regulated (hyaluronidase activity is elevated in dehydrated rats); Rattus norvegicus [Ruegheimer 2009]
- up-regulated (hyaluronidase-1 activity is increased in the lungs of monocrotaline-challenged rats); Rattus norvegicus [Ormiston 2010]

Localisation:
- acrosome; Capra hircus, Bubalus sp. [Anand 1977]
- acrosome (glycosylphosphatidyl-inositol-linked isoform); Mus musculus [Thaler 1995]
- acrosome (mouse isoforms are differentially distributed in the soluble, membrane, and acrosome-related fraction, where they are most abundant); Mus musculus [Reese 2010]
- acrosome (spermatid, HPH-20); Homo sapiens [Stern 2006]
- cell surface (Hyal2 is partly expressed at the cell surface); Rattus norvegicus [Duterme 2009]
- cytoskeleton (130 kDa enzyme form); Homo sapiens [Comtesse 2001]
- cytosol (130 kDa enzyme form); Homo sapiens [Comtesse 2001]
- extracellular; Homo sapiens, Agkistrodon contortrix contortrix, Bothrops asper, Protobothrops flavoviridis, Crotalus atrox, Daboia russelii, Protobothrops mucrosquamatus, Gloydius blomhoffii, Naja naja, Echis carinatus, Naja melanoleuca, Naja kaouthia, Naja sputatrix, Vipera elegans, Echis pyramidum leakeyi, Echis carinatus sochureki, Protobothrops elegans, Apis mellifera, Streptococcus agalactiae [Toida 1999, Schwartz 1996, Afify 1993, Kudo 2001, Girish 2002, Markovic-Housley 2000, Monzon 2008, Wang 2014, Sunitha 2013]
- extracellular (from venom sacs); Synanceia horrida [Poh 1992]
- extracellular (released from sperm); Mus musculus [Thaler 1995]
- extracellular (secreted from cell culture); Homo sapiens, Streptococcus dysgalactiae [Maingonnat 1998, Sting 1990, Meyer 1952]
- extracellular (secreted to the venom); Chrysaora quinquecirrha, Chersonesometrus fulvipes [Long-Rowe 1994, Ramanaiah 1990]
- extracellular (venom); Naja naja, Apis mellifera, Synanceia horrida, Palamneus gravimanus [Girish 2005a, Girish 2005b, Girish 2004, Stern 2006, Ng 2005, Salmen 2005, Morey 2006]
- intracellular; Homo sapiens [Monzon 2008]
- intracellular (venom gland enzyme); Synanceia horrida [Ng 2005]
- lysosome (from liver); Canis lupus familiaris [Hayashi 1978]
- membrane; Bos taurus [Belem-Goncalves 2010]
- membrane (130 kDa enzyme form); Homo sapiens [Comtesse 2001]
- membrane (Hyal2 is strongly associated with cell membrane fractions from which it can be extracted using a Triton X-114 treatment, but not an osmotic shock or an alkaline carbonate solution. Treatment of membrane preparations with phosphatidylinositol-specific phospholipase C releases immunoreactive Hyal2 into the aqueous phase. The protein is attached to the membrane through a functional GPI anchor. Hyal2 transfected in COS-7 cells is associated with detergent-resistant, cholesterol-rich membranes known as lipid rafts); Homo sapiens [Andre 2011]
- membrane (bound); Xenopus laevis [Reitinger 2001]
- membrane (inner acrosomal membrane); Macaca sp. [Li 2002]
- nucleus (75 kDa enzyme form); Homo sapiens [Comtesse 2001]
- plasma membrane; Homo sapiens [Monzon 2008]
- plasma membrane (also expressed at the apical pole associated with the plasma membrane in bronchial epithelial cells); Homo sapiens [Monzon 2008]
- plasma membrane (cell surface); Macaca sp. [Li 2002]
- plasma membrane (mouse isoforms are differentially distributed in the soluble, membrane, and acrosome-related fraction, where they are most abundant. Protein resides in the membrane over the sperm head and midpiece); Mus musculus [Reese 2010]
- plasma membrane (protein resides in the membrane over the sperm head and midpiece); Mus musculus [Reese 2010]
- soluble (mouse isoforms are differentially distributed in the soluble, membrane, and acrosome-related fraction, where they are most abundant); Mus musculus [Reese 2010]
- vesicle; Mus musculus [Hemming 2008]

References:
[Hayashi 1978] Hayashi, S. Study on the degradation of glycosaminoglycans by canine liver lysosomal enzymes. II. The contributions of hyaluronidase, beta-glucuronidase, sulfatase, and beta-N-acetylhexosaminidase in the case of chondroitin 4-sulfate (1978), J. Biochem., 83, 149-157.
[Toida 1999] Toida, T.; Ogita, Y.; Suzuki, A.; Toyoda, H.; Imanari, T. Inhibition of hyaluronidase by fully O-sulfonated glycosaminoglycans (1999), Arch. Biochem. Biophys., 370, 176-182.
[Krishnapillai 1999] Krishnapillai, A.M.; Taylor, K.D.A.; Morris, A.E.J.; Quantick, P.C. Characterisation of Norway lobster (Nephrops norvegicus) hyaluronidase and comparison with sheep and bovine testicular hyaluronidase (1999), Food Chem., 65, 515-521.
[Maingonnat 1998] Maingonnat, C.; Victor, R.; Bertrand, P.; Courel, M.N.; Maunoury, R.; Delpech, B. Activation and inhibition of human cancer cell hyaluronidase by proteins (1998), Anal. Biochem., 268, 30-34.
[Schwartz 1996] Schwartz, D.M.; Shuster, S.; Jumper, M.D.; Chang, A.; Stern, R. Human vitreous hyaluronidase: isolation and characterization (1996), Curr. Eye Res., 15, 1156-1162.
[Thaler 1995] Thaler, C.D.; Cardullo, R.A. Biochemical characterization of a glycosylphosphatidyl-inositol-linked hyaluronidase on mouse sperm (1995), Biochemistry, 34, 7788-7795.
[Long-Rowe 1994] Long-Rowe, K.O.; Burnett, J.W. Characteristics of hyaluronidase and hemolytic activity in fishing tentacle nematocyst venom of Chrysaora quinquecirrha (1994), Toxicon, 32, 165-174.
[Afify 1993] Afify, A.M.; Stern, M.; Guntenhöner, M.; Stern, R. Purification and characterization of human serum hyaluronidase (1993), Arch. Biochem. Biophys., 305, 434-441.
[Poh 1992] Poh, C.H.; Yuen, R.; Chung, M.C.M.; Khoo, H.E. Purification and partial characterization of hyaluronidase from stonefish (Synanceja horrida) venom (1992), Comp. Biochem. Physiol. B, 101, 159-163.
[Sting 1990] Sting, R.; Schaufuss, P.; Blobel, H. Isolation and characterization of hyaluronidases from Streptococcus dysgalactiae, S. zooepidemicus and S. equi (1990), Zentralbl. Bakteriol., 272, 276-282.
[Ramanaiah 1990] Ramanaiah, M.; Parthasarathy, P.R.; Venkaiah, B. Isolation end characterization of hyaluronidase from scorpion (Heterometrus fulvipes) venom (1990), Biochem. Int., 20, 301-310.
[Anand 1977] Anand, S.R.; Kaur, S.P.; Chaudhry, P.S. Distribution of beta-N-acetylglucosaminidase, hyaluronoglucosaminidase and acrosin in buffalo and goat spermatozao (1977), Hoppe-Seyler's Z. Physiol. Chem., 358, 685-688.
[Morton 1973] Morton, D.B. Purification and properties of ovine testicular hyaluronidase (1973), Biochem. Soc. Trans., 1, 385.
[Meyer 1952] Meyer, K.; Rapport, M.M. Hyaluronidases (1952), Adv. Enzymol. Relat. Subj. Biochem., 13, 199-236.
[Asteriou 2001] Asteriou, T.; Deschrevel, B.; Delpech, B.; Bertrand, P.; Bultelle, F.; Merai, C.; Vincent, J.C. An improved assay for the N-Acetyl-D-glucosamine reducing ends of polysaccharides in the presence of proteins (2001), Anal. Biochem., 293, 53-59.
[Takahashi 2003] Takahashi, T.; Ikegami-Kawai, M.; Okuda, R.; Suzuki, K. A fluorometric Morgan-Elson method for hyaluronidase activity (2003), Anal. Biochem., 322, 257-263.
[Kudo 2001] Kudo, K.; Tu, A.T. Characterization of hyaluronidase isolated from Agkistrodon contortrix contortrix (Southern Copperhead) venom (2001), Arch. Biochem. Biophys., 386, 154-162.
[Comtesse 2001] Comtesse, N.; Maldener, E.; Meese, E. Identification of a nuclear variant of MGEA5, a cytoplasmic hyaluronidase and a beta-N-acetylglucosaminidase (2001), Biochem. Biophys. Res. Commun., 283, 634-640.
[Maingonnat 2003] Maingonnat, C.; Courel, M.N.; Bertrand, P.; Vincent, J.C.; Sesboue, R.; Delpech, B. Hyaluronidase in sera of tumour-bearing nude mice (2003), Biomarkers, 8, 333-338.
[Reitinger 2001] Reitinger, S.; Müllegger, J.; Lepperdinger, G. Xenopus kidney hyaluronidase-1 (XKH1), a novel type of membrane-bound hyaluronidase, solely degrades hyaluronan at neutral pH (2001), FEBS Lett., 505, 213-216.
[Li 2002] Li, M.W; Yudin, A.I.; Robertson, K.R.; Cherr, G.N.; Overstreet, J.W. Importance of glycosylation and disulfide bonds in hyaluronidase activity of macaque sperm surface PH-20 (2002), J. Androl., 23, 211-219.
[Girish 2002] Girish, K.S.; Jagadeesha, D.K.; Rajeev, K.B.; Kemparaju, K. Snake venom hyaluronidase: an evidence for isoforms and extracellular matrix degradation (2002), Mol. Cell. Biochem., 240, 105-110.
[Markovic-Housley 2000] Markovic-Housley, Z.; Miglierini, G.; Soldatova, L.; Rizkallah, P.J.; Muller, U.; Schirmer, T. Crystal structure of hyaluronidase, a major allergen of bee venom (2000), Structure, 8, 1025-1035.
[Girish 2005a] Girish, K.S.; Kemparaju, K. A low molecular weight isoform of hyaluronidase: purification from Indian cobra (Naja naja) venom and partial characterization (2005), Biochemistry (Moscow), 70, 708-712.
[Girish 2005b] Girish, K.S.; Kemparaju, K. Inhibition of Naja naja venom hyaluronidase by plant-derived bioactive components and polysaccharides (2005), Biochemistry (Moscow), 70, 948-952.
[Girish 2004] Girish, K.S.; Shashidharamurthy, R.; Nagaraju, S.; Gowda, T.V.; Kemparaju, K. Isolation and characterization of hyaluronidase a "spreading factor" from Indian cobra (Naja naja) venom (2004), Biochimie, 86, 193-202.
[Stern 2006] Stern, R.; Jedrzejas, M.J. Hyaluronidases: their genomics, structures, and mechanisms of action (2006), Chem. Rev., 106, 818-839.
[Ng 2005] Ng, H.C.; Ranganathan, S.; Chua, K.L.; Khoo, H.E. Cloning and molecular characterization of the first aquatic hyaluronidase, SFHYA1, from the venom of stonefish (Synanceja horrida) (2005), Gene, 346, 71-81.
[Salmen 2005] Salmen, S.; Hoechstetter, J.; Kaesbauer, C.; Paper, D.H.; Bernhardt, G.; Buschauer, A. Sulphated oligosaccharides as inhibitors of hyaluronidases from bovine testis, bee venom and Streptococcus agalactiae (2005), Planta Med., 71, 727-732.
[Morey 2006] Morey, S.S.; Kiran, K.M.; Gadag, J.R. Purification and properties of hyaluronidase from Palamneus gravimanus (Indian black scorpion) venom (2006), Toxicon, 47, 188-195.
[Spickenreither 2006] Spickenreither, M.; Braun, S.; Bernhardt, G.; Dove, S.; Buschauer, A. Novel 6-O-acylated vitamin C derivatives as hyaluronidase inhibitors with selectivity for bacterial lyases (2006), Bioorg. Med. Chem. Lett., 16, 5313-5316.
[Hofinger 2007] Hofinger, E.S.; Spickenreither, M.; Oschmann, J.; Bernhardt, G.; Rudolph, R.; Buschauer, A. Recombinant human hyaluronidase Hyal-1: insect cells versus Escherichia coli as expression system and identification of low molecular weight inhibitors (2007), Glycobiology, 17, 444-453.
[Hemming 2008] Hemming, R.; Martin, D.C.; Slominski, E.; Nagy, J.I.; Halayko, A.J.; Pind, S.; Triggs-Raine, B. Mouse Hyal3 encodes a 45-56 kDa glycoprotein whose overexpression increases hyaluronidase 1 activity in cultured cells (2008), Glycobiology, 18, 280-289.
[Hosoe 2007] Hosoe, T.; Sakai, H.; Ichikawa, M.; Itabashi, T.; Ishizaki, T.; Kawai, K. Lepidepyrone, a new gamma-pyrone derivative, from Neolentinus lepideus, inhibits hyaluronidase (2007), J. Antibiot., 60, 388-390.
[Asteriou 2006] Asteriou, T.; Vincent, J.; Tranchepain, F.; Deschrevel, B. Inhibition of hyaluronan hydrolysis catalyzed by hyaluronidase at high substrate concentration and low ionic strength (2006), Matrix Biol., 25, 166-174.
[Reitinger 2008] Reitinger, S.; Boroviak, T.; Laschober, G.T.; Fehrer, C.; Muellegger, J.; Lindner, H.; Lepperdinger, G. High-yield recombinant expression of the extremophile enzyme, bee hyaluronidase in Pichia pastoris (2008), Protein Expr. Purif., 57, 226-233.
[Nagaraju 2007] Nagaraju, S.; Devaraja, S.; Kemparaju, K. Purification and properties of hyaluronidase from Hippasa partita (funnel web spider) venom gland extract (2007), Toxicon, 50, 383-393.
[Monzon 2008] Monzon, M.E.; Manzanares, D.; Schmid, N.; Casalino-Matsuda, S.M.; Forteza, R.M. Hyaluronidase expression and activity is regulated by pro-inflammatory cytokines in human airway epithelial cells (2008), Am. J. Respir. Cell Mol. Biol., 39, 289-295.
[Kaneiwa 2008] Kaneiwa, T.; Yamada, S.; Mizumoto, S.; Montano, A.M.; Mitani, S.; Sugahara, K. Identification of a novel chondroitin hydrolase in Caenorhabditis elegans (2008), J. Biol. Chem., 283, 14971-14979.
[Zhang 2009] Zhang, L.; Bharadwaj, A.G.; Casper, A.; Barkley, J.; Barycki, J.J.; Simpson, M.A. Hyaluronidase activity of human hyal1 requires active site acidic and tyrosine residues (2009), J. Biol. Chem., 284, 9433-9442.
[Kaessler 2008] Kaessler, A.; Nourrisson, M.R.; Duflos, M.; Jose, J. Indole carboxamides inhibit bovine testes hyaluronidase at pH 7.0 and indole acetamides activate the enzyme at pH 3.5 by different mechanisms (2008), J. Enzyme Inhib. Med. Chem., 23, 719-727.
[Deschrevel 2008b] Deschrevel, B.; Tranchepain, F.; Vincent, J.C. Chain-length dependence of the kinetics of the hyaluronan hydrolysis catalyzed by bovine testicular hyaluronidase (2008), Matrix Biol., 27, 475-486.
[Volfova 2008] Volfova, V.; Hostomska, J.; Cerny, M.; Votypka, J.; Volf, P. Hyaluronidase of bloodsucking insects and its enhancing effect on leishmania infection in mice (2008), PLoS Negl. Trop. Dis., 2, e294.
[Magalhaes 2008] Magalhaes, M.R.; da Silva, N.J.; Ulhoa, C.J. A hyaluronidase from Potamotrygon motoro (freshwater stingrays) venom: isolation and characterization (2008), Toxicon, 51, 1060-1067.
[Ormiston 2010] Ormiston, M.L.; Slaughter, G.R.; Deng, Y.; Stewart, D.J.; Courtman, D.W. The enzymatic degradation of hyaluronan is associated with disease progression in experimental pulmonary hypertension (2010), Am. J. Physiol. Lung Cell Mol. Physiol., 298, L148-L157.
[Berdiaki 2009] Berdiaki, A.; Nikitovic, D.; Tsatsakis, A.; Katonis, P.; Karamanos, N.K.; Tzanakakis, G.N. bFGF induces changes in hyaluronan synthase and hyaluronidase isoform expression and modulates the migration capacity of fibrosarcoma cells (2009), Biochim. Biophys. Acta, 1790, 1258-1265.
[Kimura 2009] Kimura, M.; Kim, E.; Kang, W.; Yamashita, M.; Saigo, M.; Yamazaki, T.; Nakanishi, T.; Kashiwabara, S.; Baba, T. Functional roles of mouse sperm hyaluronidases, HYAL5 and SPAM1, in fertilization (2009), Biol. Reprod., 81, 939-947.
[Barla 2009] Barla, F.; Higashijima, H.; Funai, S.; Sugimoto, K.; Harada, N.; Yamaji, R.; Fujita, T.; Nakano, Y.; Inui, H. Inhibitive effects of alkyl gallates on hyaluronidase and collagenase (2009), Biosci. Biotechnol. Biochem., 73, 2335-2337.
[Nykopp 2009] Nykopp, T.; Rilla, K.; Sironen, R.; Tammi, M.; Tammi, R.; Hämäläinen, K.; Heikkinen, A.; Komulainen, M.; Kosma, V.; Anttila, M. Expression of hyaluronan synthases (HAS1-3) and hyaluronidases (HYAL1-2) in serous ovarian carcinomas: Inverse correlation between HYAL1 and hyaluronan content (2009), BMC Cancer, 9, 143.
[Murata 2010] Murata, T.; Watahiki, M.; Tanaka, Y.; Miyase, T.; Yoshizaki, F. Hyaluronidase inhibitors from Takuran, Lycopus lucidus (2010), Chem. Pharm. Bull., 58, 394-397.
[Wang 2009] Wang, X.Y.; Tan, J.X.; Vasse, M.; Delpech, B.; Ren, G.S. Comparison of hyaluronidase expression, invasiveness and tubule formation promotion in ER (-) and ER (+) breast cancer cell lines in vitro (2009), Chin. Med. Sci., 122, 1300-1304.
[Belem-Goncalves 2010] Belem-Goncalves, S.; Matar, G.; Tsan, P.; Lafont, D.; Boullanger, P.; Salim, V.M.; Alves, T.L.; Lancelin, J.M.; Besson, F. Hyaluronidase binds differently DPPC, DPPS or GlcNAc-bearing glycolipid biomimetic monolayers (2010), Colloids Surf. B Biointerfaces, 75, 466-471.
[Duterme 2009] Duterme, C.; Mertens-Strijthagen, J.; Tammi, M.; Flamion, B. Two novel functions of hyaluronidase-2 (Hyal2) are formation of the glycocalyx and control of CD44-ERM interactions (2009), J. Biol. Chem., 284, 33495-33508.
[Iwanaga 2010] Iwanaga, A.; Kusano, G.; Warashina, T.; Miyase, T. Hyaluronidase inhibitors from "Cimicifugae Rhizoma" (a mixture of the rhizomes of Cimicifuga dahurica and C. heracleifolia) (2010), J. Nat. Prod., 73, 573-578.
[Ruegheimer 2009] Ruegheimer, L.; Olerud, J.; Johnsson, C.; Takahashi, T.; Shimizu, K.; Hansell, P. Hyaluronan synthases and hyaluronidases in the kidney during changes in hydration status (2009), Matrix Biol., 28, 390-395.
[Andre 2011] Andre, B.; Duterme, C.; Van Moer, K.; Mertens-Strijthagen, J.; Jadot, M.; Flamion, B. Hyal2 is a glycosylphosphatidylinositol-anchored, lipid raft-associated hyaluronidase (2011), Biochem. Biophys. Res. Commun., 411, 175-179.
[Chatel 2010] Chatel, A.; Hemming, R.; Hobert, J.; Natowicz, M.R.; Triggs-Raine, B.; Merz, D.C. The C. elegans hyaluronidase: a developmentally significant enzyme with chondroitin-degrading activity at both acidic and neutral pH (2010), Matrix Biol., 29, 494-502.
[Reese 2010] Reese, K.L.; Aravindan, R.G.; Griffiths, G.S.; Shao, M.; Wang, Y.; Galileo, D.S.; Atmuri, V.; Triggs-Raine, B.L.; Martin-Deleon, P.A. Acidic hyaluronidase activity is present in mouse sperm and is reduced in the absence of SPAM1: evidence for a role for hyaluronidase 3 in mouse and human sperm (2010), Mol. Reprod. Dev., 77, 759-772.
[Jung 2010] Jung, Y.; Jung, M.Y.; Park, J.H.; Jung, G.C.; Hong, Y.S.; Yeom, C.H.; Lee, S. Production of human hyaluronidase in a plant-derived protein expression system: plant-based transient production of active human hyaluronidase (2010), Protein Expr. Purif., 74, 181-188.
[Madokoro 2011] Madokoro, M.; Ueda, A.; Kiriake, A.; Shiomi, K. Properties and cDNA cloning of a hyaluronidase from the stonefish Synanceia verrucosa venom (2011), Toxicon, 58, 285-292.
[Myose 2012] Myose, M.; Warashina, T.; Miyase, T. Triterpene saponins with hyaluronidase inhibitory activity from the seeds of Camellia sinensis (2012), Chem. Pharm. Bull., 60, 612-623.
[Wang 2014] Wang, Z.; Guo, C.; Xu, Y.; Liu, G.; Lu, C.; Liu, Y. Two novel functions of hyaluronidase from Streptococcus agalactiae are enhanced intracellular survival and inhibition of proinflammatory cytokine expression (2014), Infect. Immun., 82, 2615-2625.
[Sunitha 2013] Sunitha, K.; Suresh, P.; Santhosh, M.S.; Hemshekhar, M.; Thushara, R.M.; Marathe, G.K.; Thirunavukkarasu, C.; Kemparaju, K.; Kumar, M.S.; Girish, K.S. Inhibition of hyaluronidase by N-acetyl cysteine and glutathione: role of thiol group in hyaluronan protection (2013), Int. J. Biol. Macromol., 55, 39-46.
[Kaneiwa 2012] Kaneiwa, T.; Miyazaki, A.; Kogawa, R.; Mizumoto, S.; Sugahara, K.; Yamada, S. Identification of amino acid residues required for the substrate specificity of human and mouse chondroitin sulfate hydrolase (conventional hyaluronidase-4) (2012), J. Biol. Chem., 287, 42119-42128.
[Li 2014] Li, R.; Yu, Q.; Han, L.; Rong, L.; Yang, M.; An, M. Isolation and enzymatic characterization of the first reported hyaluronidase from Yak (Bos grunniens) testis (2014), Korean J. Chem. Engin., 31, 2027-2034.
[Fang 2015] Fang, S.; Hays Putnam, A.M.; LaBarre, M.J. Kinetic investigation of recombinant human hyaluronidase PH20 on hyaluronic acid (2015), Anal. Biochem., 480, 74-81 .
[Vivas-Ruiz 2019] Vivas-Ruiz, D.E.; Gonzalez-Kozlova, E.E.; Delgadillo, J.; Palermo, P.M.; Sandoval, G.A.; Lazo, F.; Rodriguez, E.; Chavez-Olortegui, C.; Yarleque, A.; Sanchez, E.F. Biochemical and molecular characterization of the hyaluronidase from Bothrops atrox Peruvian snake venom (2019), Biochimie, 162, 33-45 .
[Albeiroti 2015] Albeiroti, S.; Ayasoufi, K.; Hill, D.; Shen, B.; De La Motte, C. Platelet hyaluronidase-2 An enzyme that translocates to the surface upon activation to function in extracellular matrix degradation (2015), Blood, 125, 1460-1469 .
[Bhavya 2016] Bhavya, J.; Vineetha, M.; Sundaram, P.; Veena, S.; Dhananjaya, B.; More, S. Low-molecular weight hyaluronidase from the venom of Bungarus caeruleus (Indian common krait) snake isolation and partial characterization (2016), J. Liq. Chromatogr. Relat. Technol., 39, 203-208 .
[Liu 2015] Liu, Y.; Staerk, D.; Nielsen, M.N.; Nyberg, N.; Jaeger, A.K. High-resolution hyaluronidase inhibition profiling combined with HPLC-HRMS-SPE-NMR for identification of anti-necrosis constituents in Chinese plants used to treat snakebite (2015), Phytochemistry, 119, 62-69 .